Relations of Homo sapiens PDXP in Comparative Toxicogenomics Database, through Pathway Commons
Gene-to-gene relations here were derived automatically, often by joining two papers through a shared chemical. They need not mean that one gene acts on the other.

PDXP is affected by (-)-epigallocatechin 3-gallate [PMID 22079256]; 17beta-estradiol [PMID 31614463, 32145629]; 5-fluorouracil [PMID 16709241]; Arsenic [PMID 32525701]; CGP 52608 [PMID 28238834]; Lactic Acid [PMID 30851411]; N(alpha)-methyl-L-tryptophan [PMID 31054353]; aflatoxin B1 [PMID 20106945, 27153756, 32234424, 33354967]; aristolochic acid A [PMID 33212167]; benzo[a]pyrene [PMID 26001963, 32234424]; butan-1-ol [PMID 29432896]; cadmium dichloride [PMID 24527689]; cyclosporin A [PMID 20106945]; dioxygen [PMID 26516004]; formaldehyde [PMID 27664576]; ivermectin [PMID 32959892]; lead(0) [PMID 28903495]; potassium chromate [PMID 22079256]; sodium arsenite [PMID 29301061]; sunitinib [PMID 31533062]; temozolomide [PMID 31758290]; thapsigargin [PMID 22378314]; valproic acid [PMID 23527032]; vanadyl sulfate [PMID 16330358].
PDXP is in a complex with RORA.